EC 2.5.1.9: riboflavin synthase (BRENDA) (part 2 of 3)
Reaction: 2 6,7-dimethyl-8-(1-D-ribityl)lumazine = riboflavin + 4-(1-D-ribitylamino)-5-amino-2,6-dihydroxypyrimidine

Protein in Mycobacterium tuberculosis: studied in [Talukdar 2007, Zhao 2009, Talukdar 2012]
Natural substrates and products in Mycobacterium tuberculosis: 6,7-dimethyl-8-(1-D-ribityl)lumazine -> riboflavin + 4-(1-D-ribitylamino)-5-amino-2,6-dihydroxypyrimidine [Zhao 2009]; final step in the biosynthesis of riboflavin, the early steps in this pathway involve the addition of a nucleophile to the lumazine that will function as the donor of the four-carbon unit and the deprotonation of the C-7 methyl group of the lumazine that will function as the acceptor of the four-carbon unit to form the anion, although the identity of the nucleophile has not been rigorously established, likely candidates include water or one of the ribityl hydroxyl groups, nucleophilic addition of an anion to an imine affords an intermediate, which tautomerizes to yield a further intermediate, elimination of the anion results in an iminium ion which is attacked intramolecularly by the enamine to produce the pentacyclic intermediate, the pentacyclic compound has been isolated and shown to be a kinetically competent intermediate, 2 sequential elimination reactions then produce the final products [Zhao 2009]
Substrates and products in Mycobacterium tuberculosis: 6,7-dimethyl-8-(1-D-ribityl)lumazine -> riboflavin + 4-(1-D-ribitylamino)-5-amino-2,6-dihydroxypyrimidine [Talukdar 2012]
Inhibitors (-) in Mycobacterium tuberculosis: 2,4-dioxo-6-[[(2R,3R,4R)-2,3,4,5-tetrahydroxypentyl]sulfanyl]-1,2,3,4-tetrahydropyrimidin-5-aminium chloride [Talukdar 2007]; 5-nitro-6-[[(2R,3R,4R)-2,3,4,5 tetrahydroxypentyl]sulfanyl]pyrimidine-2,4(1H,3H)-dione [Talukdar 2007]; [3-(4-chlorophenyl)-5-hydroxy-5-(trifluoromethyl)-4,5-dihydro-1H-pyrazol-1-yl](m-tolyl)methanone (covalent hydrate of trifluoromethylated pyrazole) [Zhao 2009]; [3-(4-chlorophenyl)-5-hydroxy-5-(trifluoromethyl)-4,5-dihydro-1H-pyrazol-1-yl](o-tolyl)methanone (covalent hydrate of trifluoromethylated pyrazole) [Zhao 2009]; [3-(4-chlorophenyl)-5-hydroxy-5-(trifluoromethyl)-4,5-dihydro-1H-pyrazol-1-yl](p-tolyl)methanone (covalent hydrate of trifluoromethylated pyrazole) [Zhao 2009]; [5-(4-chlorophenyl)-5-hydroxy-3-(trifluoromethyl)-4,5-dihydro-1H-pyrazol-1-yl](m-tolyl)methanone (covalent hydrate of trifluoromethylated pyrazole) [Zhao 2009]; [5-(4-chlorophenyl)-5-hydroxy-3-(trifluoromethyl)-4,5-dihydro-1H-pyrazol-1-yl](o-tolyl)methanone (covalent hydrate of trifluoromethylated pyrazole) [Zhao 2009]; [5-(4-chlorophenyl)-5-hydroxy-3-(trifluoromethyl)-4,5-dihydro-1H-pyrazol-1-yl](p-tolyl)methanone (covalent hydrate of trifluoromethylated pyrazole) [Zhao 2009]; 1-deoxy-1-[2,6,8-trioxo-7-[4-(phosphonooxy)butyl]-1,2,3,6,7,8-hexahydro-9H-purin-9-yl]-D-ribitol (competitive inhibition) [Talukdar 2012]; 2,4-dioxo-6-[(3S,4S,5R)-3,4,5,6-tetrahydroxyhexyl]-1,2,3,4-tetrahydropyrimidin-5-aminium chloride (uncompetitive inhibition) [Talukdar 2012]; 2-chloro-N-(2,4-dioxo-6-((2S,3S,4R)-2,3,4,5-tetrahydroxypentylamino)-1,2,3,4-tetrahydropyrimidin-5-yl)acetamide (uncompetitive inhibition) [Talukdar 2012]; 2-chloro-N-(2,4-dioxo-6-((2S,3S,4R)-2,3,4,5-tetrahydroxypentylamino)-1,2,3,4-tetrahydropyrimidin-5-yl)propanamide (competitive inhibition) [Talukdar 2012]; 5-amino-6-((2R,3R,4S)-2,3,4,5-tetrahydroxypentyloxy)-pyrimidine-2,4(1H,3H)-dione (uncompetitive inhibition) [Talukdar 2012]; 5-amino-6-[[(2R,3R,4R)-2,3,4,5-tetrahydroxypentyl]sulfanyl]pyrimidine-2,4(1H,3H)-dione (competitive inhibition) [Talukdar 2012]; 5-nitro-6-[(3S,4S,5R)-3,4,5,6-tetrahydroxyhexyl]pyrimidine-2,4(1H,3H)-dione (competitive inhibition) [Talukdar 2012]; 5-nitro-6-[[(2R,3R,4R)-2,3,4,5-tetrahydroxypentyl]sulfanyl]pyrimidine-2,4(1H,3H)-dione (partial inhibition) [Talukdar 2012]; 5-nitro-6-[[(2S,3R,4R)-2,3,4,5-tetrahydroxypentyl]oxy]pyrimidine-2,4(1H,3H)-dione (partial inhibition) [Talukdar 2012]; 5-nitro-6-[[(2S,3S,4R)-2,3,4,5-tetrahydroxypentyl]amino]pyrimidine-2,4(1H,3H)-dione (competitive inhibition) [Talukdar 2012]
Inhibitors (-) in Mycobacterium tuberculosis: 7-hydroxy-7-methyl-8-((2S,3S,4R)-2,3,4,5-tetrahydroxypentyl)-7,8-dihydropteridin-2,4,6(1H,3H,5H)-trione (competitive inhibition) [Talukdar 2012]; 8-[(2S,3S,4R)-2,3,4,5-tetrahydroxypentyl]-5,8-dihydropteridine-2,4,6,7(1H,3H)-tetrone [Talukdar 2012]; 9-[(2S,3S,4R)-2,3,4,5-tetrahydroxypentyl]-7,9-dihydro-1H-purine-2,6,8(3H)-trione [Talukdar 2012]; ethyl 2-(2,4-dioxo-6-((2S,3R,4R)-2,3,4,5-tetrahydroxypentyloxy)-1,2,3,4-tetrahydropyrimidin-5-ylamino)-2-oxoacetate (uncompetitive inhibition) [Talukdar 2012]; ethyl [(2,4-dioxo-6-[[(2S,3S,4R)-2,3,4,5-tetrahydroxypentyl]amino]-1,2,3,4-tetrahydropyrimidin-5-yl)amino](oxo)acetate [Talukdar 2012]; ethyl [(6-chloro-2,4-dioxo-1,2,3,4-tetrahydropyrimidin-5-yl)amino](oxo)acetate (uncompetitive inhibition) [Talukdar 2012]; methyl 2-(2,4-dioxo-6-((2S,3R,4R)-2,3,4,5-tetrahydroxypentyloxy)-1,2,3,4-tetrahydropyrimidin-5-ylamino)-2-oxoacetate (uncompetitive inhibition) [Talukdar 2012]; N-(2,4-dioxo-6-((2R,3R,4R)-2,3,4,5-tetrahydroxypentylthio)-1,2,3,4-tetrahydropyrimidin-5-yl)methacrylamide (uncompetitive inhibition) [Talukdar 2012]; N-(2,4-dioxo-6-((2R,3R,4R)-2,3,4,5-tetrahydroxypentylthio)-1,2,3,4-tetrahydropyrimidin-5-yl)propionamide (uncompetitive inhibition) [Talukdar 2012]; N-(2,4-dioxo-6-((2S,3R,4R)-2,3,4,5-tetrahydroxypentyloxy)-1,2,3,4-tetrahydropyrimidin-5-yl)isobutyramide (uncompetitive inhibition) [Talukdar 2012]; N-(2,4-dioxo-6-((2S,3R,4R)-2,3,4,5-tetrahydroxypentyloxy)-1,2,3,4-tetrahydropyrimidin-5-yl)methacrylamide (uncompetitive inhibition) [Talukdar 2012]; N-(2,4-dioxo-6-((2S,3R,4R)-2,3,4,5-tetrahydroxypentyloxy)-1,2,3,4-tetrahydropyrimidin-5-yl)propionamide (uncompetitive inhibition) [Talukdar 2012]; N-(2,4-dioxo-6-((2S,3S,4R)-2,3,4,5-tetrahydroxypentylamino)-1,2,3,4-tetrahydropyrimidin-5-yl)-3,3,3-trifluoropropanamide (uncompetitive inhibition) [Talukdar 2012]; N-(2,4-dioxo-6-[[(2S,3S,4R)-2,3,4,5-tetrahydroxypentyl]amino]-1,2,3,4-tetrahydropyrimidin-5-yl)-2-methylpropanamide [Talukdar 2012]; N-(2,4-dioxo-6-[[(2S,3S,4R)-2,3,4,5-tetrahydroxypentyl]amino]-1,2,3,4-tetrahydropyrimidin-5-yl)propanamide [Talukdar 2012]; N-(6-chloro-2,4-dioxo-1,2,3,4-tetrahydropyrimidin-5-yl)-methacrylamide (uncompetitive inhibition) [Talukdar 2012]; N-(6-chloro-2,4-dioxo-1,2,3,4-tetrahydropyrimidin-5-yl)propanamide (uncompetitive inhibition) [Talukdar 2012]; N-[2,4-dioxo-6-((2S,3S,4R)-2,3,4,5-tetrahydroxypentylamino]-1,2,3,4-tetrahydropyrimidin-5-yl)methacrylamide (partial inhibition) [Talukdar 2012]
Ki in Mycobacterium tuberculosis: 0.00056 mM for 5-nitro-6-[[(2R,3R,4R)-2,3,4,5 tetrahydroxypentyl]sulfanyl]pyrimidine-2,4(1H,3H)-dione (pH 7.0, 27°C) [Talukdar 2007]; 0.0025 mM for 2,4-dioxo-6-[[(2R,3R,4R)-2,3,4,5-tetrahydroxypentyl]sulfanyl]-1,2,3,4-tetrahydropyrimidin-5-aminium chloride (pH 7.0, 27°C) [Talukdar 2007]; 0.0067 mM for [5-(4-chlorophenyl)-5-hydroxy-3-(trifluoromethyl)-4,5-dihydro-1H-pyrazol-1-yl](o-tolyl)methanone (Ki value, mechanism is partial) [Zhao 2009]; 0.0087 mM for [3-(4-chlorophenyl)-5-hydroxy-5-(trifluoromethyl)-4,5-dihydro-1H-pyrazol-1-yl](o-tolyl)methanone (noncompetitive mechanism, compound has a kis value of 0.0087 mM and moderate antibiotic activity against both Mycobacterium tuberculosis replicating phenotype and non-replicating persistent phenotype) [Zhao 2009]; 0.01 mM for [5-(4-chlorophenyl)-5-hydroxy-3-(trifluoromethyl)-4,5-dihydro-1H-pyrazol-1-yl](p-tolyl)methanone (Kis value, mechanism is partial) [Zhao 2009]; 0.01 mM for [3-(4-chlorophenyl)-5-hydroxy-5-(trifluoromethyl)-4,5-dihydro-1H-pyrazol-1-yl](p-tolyl)methanone (Kis value, mechanism is partial) [Zhao 2009]; 0.014 mM for [3-(4-chlorophenyl)-5-hydroxy-5-(trifluoromethyl)-4,5-dihydro-1H-pyrazol-1-yl](m-tolyl)methanone (Ki value, mechanism is partial) [Zhao 2009]; 0.016 mM for [3-(4-chlorophenyl)-5-hydroxy-5-(trifluoromethyl)-4,5-dihydro-1H-pyrazol-1-yl](p-tolyl)methanone (Ki value, mechanism is partial) [Zhao 2009]; 0.016 mM for [5-(4-chlorophenyl)-5-hydroxy-3-(trifluoromethyl)-4,5-dihydro-1H-pyrazol-1-yl](o-tolyl)methanone (Kis value, mechanism is partial) [Zhao 2009]; 0.023 mM for [5-(4-chlorophenyl)-5-hydroxy-3-(trifluoromethyl)-4,5-dihydro-1H-pyrazol-1-yl](p-tolyl)methanone (Ki value, mechanism is partial) [Zhao 2009]; 0.0366 mM for [5-(4-chlorophenyl)-5-hydroxy-3-(trifluoromethyl)-4,5-dihydro-1H-pyrazol-1-yl](m-tolyl)methanone (noncompetitive mechanism, the most potent antibiotic compound displays a minimum inhibitory concentration of 0.0366 mM versus Mycobacterium tuberculosis replicating phenotype, the compound and its analogues provide the first examples of riboflavin synthase inhibitors with antibiotic activity) [Zhao 2009]; 0.038 mM for [3-(4-chlorophenyl)-5-hydroxy-5-(trifluoromethyl)-4,5-dihydro-1H-pyrazol-1-yl](m-tolyl)methanone (Kis value, mechanism is partial) [Zhao 2009]; 0.0489 mM for [5-(4-chlorophenyl)-5-hydroxy-3-(trifluoromethyl)-4,5-dihydro-1H-pyrazol-1-yl](m-tolyl)methanone (noncompetitive mechanism, the most potent antibiotic compound displays a minimum inhibitory concentration of 0.0489 mM versus Mycobacterium tuberculosis nonreplicating phenotype) [Zhao 2009]
Ki in Mycobacterium tuberculosis: 0.00056 mM for 5-nitro-6-[[(2R,3R,4R)-2,3,4,5-tetrahydroxypentyl]sulfanyl]pyrimidine-2,4(1H,3H)-dione (in 100 mM Tris-HCl, pH 7.0, 100 mM NaCl, 2% (v/v) DMSO, 5 mM dithiothreitol, at 27°C) [Talukdar 2012]; 0.00074 mM for 7-hydroxy-7-methyl-8-((2S,3S,4R)-2,3,4,5-tetrahydroxypentyl)-7,8-dihydropteridin-2,4,6(1H,3H,5H)-trione (in 100 mM Tris-HCl, pH 7.0, 100 mM NaCl, 2% (v/v) DMSO, 5 mM dithiothreitol, at 27°C) [Talukdar 2012]; 0.0025 mM for 5-amino-6-[[(2R,3R,4R)-2,3,4,5-tetrahydroxypentyl]sulfanyl]pyrimidine-2,4(1H,3H)-dione (in 100 mM Tris-HCl, pH 7.0, 100 mM NaCl, 2% (v/v) DMSO, 5 mM dithiothreitol, at 27°C) [Talukdar 2012]; 0.0042 mM for 5-nitro-6-[[(2S,3S,4R)-2,3,4,5-tetrahydroxypentyl]amino]pyrimidine-2,4(1H,3H)-dione (in 100 mM Tris-HCl, pH 7.0, 100 mM NaCl, 2% (v/v) DMSO, 5 mM dithiothreitol, at 27°C) [Talukdar 2012]; 0.0084 mM for 5-nitro-6-[(3S,4S,5R)-3,4,5,6-tetrahydroxyhexyl]pyrimidine-2,4(1H,3H)-dione (in 100 mM Tris-HCl, pH 7.0, 100 mM NaCl, 2% (v/v) DMSO, 5 mM dithiothreitol, at 27°C) [Talukdar 2012]; 0.036 mM for 5-nitro-6-[[(2S,3R,4R)-2,3,4,5-tetrahydroxypentyl]oxy]pyrimidine-2,4(1H,3H)-dione (in 100 mM Tris-HCl, pH 7.0, 100 mM NaCl, 2% (v/v) DMSO, 5 mM dithiothreitol, at 27°C) [Talukdar 2012]; 0.052 mM for N-[2,4-dioxo-6-((2S,3S,4R)-2,3,4,5-tetrahydroxypentylamino]-1,2,3,4-tetrahydropyrimidin-5-yl)methacrylamide (in 100 mM Tris-HCl, pH 7.0, 100 mM NaCl, 2% (v/v) DMSO, 5 mM dithiothreitol, at 27°C) [Talukdar 2012]; 0.314 mM for 2-chloro-N-(2,4-dioxo-6-((2S,3S,4R)-2,3,4,5-tetrahydroxypentylamino)-1,2,3,4-tetrahydropyrimidin-5-yl)propanamide (in 100 mM Tris-HCl, pH 7.0, 100 mM NaCl, 2% (v/v) DMSO, 5 mM dithiothreitol, at 27°C) [Talukdar 2012]
Function in Mycobacterium tuberculosis: physiological function (the product of the enzyme, riboflavin (also known as vitamin B2) is the central component of the cofactors FAD and FMN, enzyme plays a key role in energy production, and is required for the metabolism of fats, carbohydrates, and proteins) [Zhao 2009]
Application in Mycobacterium tuberculosis: drug development (riboflavin synthase is a target for the design of potential antibiotics) [Zhao 2009]
Names used in Mycobacterium tuberculosis: riboflavin synthase [Zhao 2009]

Protein in Bacillus subtilis: studied in [Plaut 1971, Ladenstein 1983, Neuberger 1986, Schott 1990, Bacher 1986, Ludwig 1987, Ladenstein 2013]; mutant WA 45; heavy and light enzyme form [Harzer 1978]; pure enzyme from mutant strain H94 [Ladenstein 1988]; heavy and light enzyme form; H94) (flavinogenic), H322 (flavinogenic), (H52, Rib-), (107,Rib-), ATCC 6051, ATCC 6633, B23; contains heavy and light form of the enzyme [Bacher 1980]; lumazine synthase/riboflavin synthase complex, the alpha subunit carries riboflavin synthase activity [Kis 1995]
Reaction and mechanism in Bacillus subtilis: 2 6,7-dimethyl-8-(1-D-ribityl)lumazine = riboflavin + 4-(1-D-ribitylamino)-5-amino-2,6-dihydroxypyrimidine (reaction mechanism) [Plaut 1971]; 2 6,7-dimethyl-8-(1-D-ribityl)lumazine = riboflavin + 4-(1-D-ribitylamino)-5-amino-2,6-dihydroxypyrimidine (formation of riboflavin by the lumazine synthase/riboflavin synthase complex follows a leaky channel model) [Kis 1995]
Natural substrates and products in Bacillus subtilis: 6,7-dimethyl-8-ribityllumazine + 6,7-dimethyl-8-ribityllumazine -> riboflavin + 4-(1'-D-ribitylamino)-5-amino-2,6-dihydroxypyrimidine [Plaut 1971, Harzer 1978, Ladenstein 1983, Neuberger 1986, Ladenstein 1988, Schott 1990, Bacher 1980, Bacher 1986, Ludwig 1987]; 6,7-dimethyl-8-(1-D-ribityl)lumazine -> riboflavin + 4-(1-D-ribitylamino)-5-amino-2,6-dihydroxypyrimidine [Ladenstein 2013]
Substrates and products in Bacillus subtilis: no activity with lumazine 5'-phosphate [Harzer 1978]; beta-subunit of heavy riboflavin synthase catalyzes the formation of 6,7-dimethyl-8-ribityllumazine from 5-amino-6-ribitylamino-2,4-pyrimidinedione and a carbohydrate phosphate [Neuberger 1986]; dismutation of 6,7-dimethyl-8-ribityllumazine yielding riboflavin and 5-amino-6-ribitylamino-2,4-pyrimidinedione is catalyzed by the alpha-subunit [Bacher 1986]; 6,7-dimethyl-8-(1-D-ribityl)lumazine -> riboflavin + 5-amino-6-ribitylamino-2,4-(1H,3H)-pyrimidinedione (product: catalysed by the alpha-subunit, which forms a trimer surrounded by an icosahedral capsid of 60 beta subunits producing substrate 6,7-dimethyl-8-(1-D-ribityl)lumazine) [Kis 1995]
Activators (+) in Bacillus subtilis: SO32- (enhances activity) [Bacher 1980]; SO32- (sodium sulfite) [Bacher 1980]
KM in Bacillus subtilis: 0.013 mM for 6,7-dimethyl-8-(1'-D-ribityl)lumazine (heavy enzyme) [Bacher 1980]; 0.014 mM for 6,7-dimethyl-8-(1'-D-ribityl)lumazine (light enzyme) [Bacher 1980]; 0.13 mM for 6,7-dimethyl-8-(1'-D-ribityl)lumazine [Bacher 1986]; sigmoidal kinetics is observed with mixtures of artifactual beta 60 capsids and alpha subunit trimers. Km value for lumazine of the lumazine synthase/riboflavin synthase complex is about 10 times larger as compared to light riboflavin synthase consisting of alpha subunits, without lumazine synthase activity [Kis 1995]; 0.13 mM for 6,7-dimethyl-8-(1'-D-ribityl)lumazine (pH 7.0, 37°C) [Kis 1995]
kcat in Bacillus subtilis: 1.2 s-1 for 6,7-dimethyl-8-(1'-D-ribityl)lumazine (heavy enzyme, Bacillus subtilis H94) [Bacher 1980]; 2 s-1 for 6,7-dimethyl-8-(1'-D-ribityl)lumazine (light enzyme, Bacillus subtilis H94) [Bacher 1980]; 0.019 s-1 for 6,7-dimethyl-8-ribityllumazine (pH 7.0, 37°C) [Kis 1995]
Specific activity in Bacillus subtilis: 0.027 µmol/min/mg (heavy enzyme) [Harzer 1978, Ladenstein 1988]; 0.5 µmol/min/mg (light enzyme) [Harzer 1978]; 0.027 µmol/min/mg (purified enzyme) [Ladenstein 1988]; 0.033 µmol/min/mg (heavy enzyme) [Bacher 1980]; 0.833 µmol/min/mg (light enzyme) [Bacher 1980]
Subunits in Bacillus subtilis: polymer (60 * 16000-16200 (beta) + 3 * 23500 (alpha), heavy riboflavin synthase, X-ray studies, analytical ultracentrifugation) [Ladenstein 1988, Bacher 1986]; trimer (3 * 22043, light enzyme, calculation from amino acid sequence) [Schott 1990]; trimer (3 * 23500, light enzyme, SDS-PAGE, subunits not covalently linked) [Bacher 1980]; polymer (primary structure of beta subunit) [Bacher 1986]; homotrimer [Ladenstein 2013]
Molecular weight in Bacillus subtilis: 23500 Da (60 * 16000-16200 (beta) + 3 * 23500 (alpha), heavy riboflavin synthase, X-ray studies, analytical ultracentrifugation) [Ladenstein 1988, Bacher 1986]; 100000 Da (heavy riboflavin synthase) [Ladenstein 1988, Bacher 1980, Bacher 1986, Ludwig 1987]; 22043 Da (3 * 22043, light enzyme, calculation from amino acid sequence) [Schott 1990]; 23500 Da (3 * 23500, light enzyme, SDS-PAGE, subunits not covalently linked) [Bacher 1980]; 70000 Da (analytical ultracentrifugation) [Bacher 1980]; 70000 Da (light enzyme) [Bacher 1980, Bacher 1986]; 100000 Da (analytical ultracentrifugation) [Bacher 1980]
pH optimum in Bacillus subtilis: 7 [Plaut 1971]; 7 (assay at) [Harzer 1978]; 7.5 (assay at) [Ladenstein 1988]; 7.4 (light enzyme, the pH-optimum of the heavy enzyme is similar, detailed measurement is not possible because of instability at elevated pH) [Bacher 1980]; 7.5 (both lumazine synthase and riboflavin synthase activity) [Kis 1995]
Temperature optimum in Bacillus subtilis: 37 °C (assay at) [Plaut 1971, Harzer 1978, Ladenstein 1988]
pH stability in Bacillus subtilis: heavy enzyme is instable at elevated pH [Bacher 1980]
Storage in Bacillus subtilis: -20°C, slow decomposition by formation of large beta-subunit aggregates devoid of alpha-subunits [Bacher 1986]; solution in 0.1 M phosphate, pH 7.0, 10 mM EDTA and 10 mM sodium sulfite, stable for several months [Bacher 1986]
Crystal structure in Bacillus subtilis: from 1.3 M sodium/potassium phosphate, pH 8.7, 0.35 mM 5-nitroso-6-(1'-D-ribitylamino)-2,4(1H,3H)-pyrimidinedione, X-ray structure determination and analysis [Ladenstein 1983]; detailed structure determination and analysis of enzyme complexed with heavy atoms, three-dimensional structure model [Ladenstein 1988]; large crystals by vapour diffusion method, initial solution: 0.7 M sodium/potassium phosphate, pH 8.7, 0.3 mM 5-nitroso-6-ribitylamino-2,4(1H,3H)-pyrimidinedione, protein 2 mg/ml, reservoir solution: 1.3 M sodium/potassium phosphate, pH 8.7, X-ray structure determination and analysis [Bacher 1986]
Purification in Bacillus subtilis: light enzyme [Schott 1990, Bacher 1980]; heavy enzyme [Bacher 1980, Bacher 1986]
Names used in Bacillus subtilis: heavy riboflavin synthase (bifunctional enzyme complex that catalyzes formation of riboflavin from 5-amino-6-ribityl-amino-2,4-pyrimidinedione and 3,4-dihydroxy-2-butanone) [Ladenstein 1988]; lumazine synthase/riboflavin synthase complex [Ladenstein 2013]

Protein in Brucella abortus: ribE (Q2YN92) [Serer 2014]; studied in [Serer 2019]
Natural substrates and products in Brucella abortus: 6,7-dimethyl-8-(1-D-ribityl)lumazine -> riboflavin + 4-(1-D-ribitylamino)-5-amino-2,6-dihydroxypyrimidine [Serer 2014]; 2 6,7-dimethyl-8-(1-D-ribityl)lumazine -> riboflavin + 4-(1-D-ribitylamino)-5-amino-2,6-dihydroxypyrimidine [Serer 2019]
Inhibitors (-) in Brucella abortus: (2-ethyl-5-oxo-5H-[1,3,4]thiadiazolo[3,2-a]pyrimidin-7-yl)methyl 3,4,5-triethoxybenzoate [Serer 2019]; (2E)-3-(2,3-dimethoxyphenyl)-N-[4-methyl-2-(4-methylpiperazin-1-yl)quinolin-6-yl]prop-2-enamide [Serer 2019]; 2-(4-ethoxyphenyl)-N-[3-(piperidin-1-yl)propyl]imidazo[2,1-b][1,3]benzothiazole-7-carboxamide [Serer 2019]; 2-(4-methoxyphenyl)-N-[3-(piperidin-1-yl)propyl]imidazo[2,1-b][1,3]benzothiazole-7-carboxamide [Serer 2019]; 2-[ethyl(methyl)amino]ethyl 4-[(5-ethyl-4-oxo-4,5-dihydrothieno[3,2-c]quinoline-2-carbonyl)amino]benzoate [Serer 2019]; 5-[3-(propan-2-yl)-1H-pyrazol-5-yl]-3-(3,4,5-trimethoxyphenyl)-1,2,4-oxadiazole [Serer 2019]; ethyl 5-(diethylcarbamoyl)-2-[2-(4-methoxyphenoxy)acetamido]-4-methylthiophene-3-carboxylate [Serer 2019]; a high-throughput screening for inhibitors of riboflavin synthase identifies antimicrobial compounds to treat brucellosis [Serer 2019]; N-[3-(azepan-1-yl)propyl]-2-(4-methoxyphenyl)imidazo[2,1-b][1,3]benzothiazole-7-carboxamide [Serer 2019]; N-[3-(diethylamino)propyl]-2-(4-ethoxyphenyl)imidazo[2,1-b][1,3]benzothiazole-7-carboxamide [Serer 2019]; N-[3-(diethylamino)propyl]-2-(4-methylphenyl)imidazo[2,1-b][1,3]benzothiazole-7-carboxamide [Serer 2019]
IC50 in Brucella abortus: 0.00235 mM for 2-[ethyl(methyl)amino]ethyl 4-[(5-ethyl-4-oxo-4,5-dihydrothieno[3,2-c]quinoline-2-carbonyl)amino]benzoate (pH 7.5, 37°C) [Serer 2019]; 0.01912 mM for ethyl 5-(diethylcarbamoyl)-2-[2-(4-methoxyphenoxy)acetamido]-4-methylthiophene-3-carboxylate (pH 7.5, 37°C) [Serer 2019]; 0.01915 mM for (2E)-3-(2,3-dimethoxyphenyl)-N-[4-methyl-2-(4-methylpiperazin-1-yl)quinolin-6-yl]prop-2-enamide (pH 7.5, 37°C) [Serer 2019]; 0.02564 mM for 2-(4-ethoxyphenyl)-N-[3-(piperidin-1-yl)propyl]imidazo[2,1-b][1,3]benzothiazole-7-carboxamide (pH 7.5, 37°C) [Serer 2019]; 0.02638 mM for N-[3-(azepan-1-yl)propyl]-2-(4-methoxyphenyl)imidazo[2,1-b][1,3]benzothiazole-7-carboxamide (pH 7.5, 37°C) [Serer 2019]; 0.0278 mM for N-[3-(diethylamino)propyl]-2-(4-ethoxyphenyl)imidazo[2,1-b][1,3]benzothiazole-7-carboxamide (pH 7.5, 37°C) [Serer 2019]; 0.02964 mM for (2-ethyl-5-oxo-5H-[1,3,4]thiadiazolo[3,2-a]pyrimidin-7-yl)methyl 3,4,5-triethoxybenzoate (pH 7.5, 37°C) [Serer 2019]; 0.03053 mM for 5-[3-(propan-2-yl)-1H-pyrazol-5-yl]-3-(3,4,5-trimethoxyphenyl)-1,2,4-oxadiazole (pH 7.5, 37°C) [Serer 2019]; 0.03118 mM for 2-(4-methoxyphenyl)-N-[3-(piperidin-1-yl)propyl]imidazo[2,1-b][1,3]benzothiazole-7-carboxamide (pH 7.5, 37°C) [Serer 2019]; 0.03187 mM for N-[3-(diethylamino)propyl]-2-(4-methylphenyl)imidazo[2,1-b][1,3]benzothiazole-7-carboxamide (pH 7.5, 37°C) [Serer 2019]
KM in Brucella abortus: 0.0024 mM for 6,7-dimethyl-8-(1-D-ribityl)lumazine (pH 7.5, 37°C) [Serer 2019]
Function in Brucella abortus: drug target (the enzyme from Brucella abortus constitutes a suitable target for alternative antibacterial therapy, notably against strains resistant to conventional antibiotic treatments. A high-throughput screening for inhibitors of riboflavin synthase identifies antimicrobial compounds to treat brucellosis) [Serer 2019]
Subunits in Brucella abortus: homotrimer (3 * 66000, static light scattering) [Serer 2014]; homotrimer (3 * 69800, calculated from amino acid sequence) [Serer 2014]
Molecular weight in Brucella abortus: 66000 Da [Serer 2014]; 69800 Da [Serer 2014]; 69000 Da [Serer 2019]
Crystal structure in Brucella abortus: hanging drop vapor diffusion method, using 12% (w/v) PEG 8000, 10% (w/v) glycerol, 0.5 M potassium chloride [Serer 2014]
Cloning in Brucella abortus: expressed in Escherichia coli BL21(DE3) cells [Serer 2014]; expression in Escherichia coli BL21(DE3) cells [Serer 2019]
Purification in Brucella abortus: HisTrap column chromatography and Superdex 200 gel filtration [Serer 2014]

Protein in Saccharomyces cerevisiae: studied in [Plaut 1963, Wacker 1964, Plaut 1971, Mitsuda 1971, Bacher 1980]
Reaction and mechanism in Saccharomyces cerevisiae: 2 6,7-dimethyl-8-(1-D-ribityl)lumazine = riboflavin + 4-(1-D-ribitylamino)-5-amino-2,6-dihydroxypyrimidine (reaction mechanism) [Plaut 1963, Plaut 1971]
Natural substrates and products in Saccharomyces cerevisiae: 6,7-dimethyl-8-ribityllumazine + 6,7-dimethyl-8-ribityllumazine -> riboflavin + 4-(1'-D-ribitylamino)-5-amino-2,6-dihydroxypyrimidine [Plaut 1963, Plaut 1971, Mitsuda 1971, Bacher 1980]; 6,7-dimethyl-8-ribityllumazine + 6,7-dimethyl-8-ribityllumazine -> riboflavin + 4-(1'-D-ribitylamino)-5-amino-2,6-dihydroxypyrimidine (i.e. 6,7-dimethyl-8-(1'-D-ribityl)lumazine) [Wacker 1964]
Substrates and products in Saccharomyces cerevisiae: overview [Plaut 1963]; 6,7-dimethyl-8-[1'-(5'-deoxy-D-ribityl)]lumazine + 6,7-dimethyl-8-[1'-(5'-deoxy-D-ribityl)]lumazine -> 5'-deoxyriboflavin + ? [Plaut 1971]
Activators (+) in Saccharomyces cerevisiae: 2,3-dimercapto-1-propanol (enhances activity) [Plaut 1963]; 2-mercaptoethanol (enhances activity) [Plaut 1963]; N-acetylcysteine (enhances activity) [Plaut 1963]; SO32- (enhances activity) [Plaut 1963, Bacher 1980]
Inhibitors (-) in Saccharomyces cerevisiae: 2-Amino-4,6-dihydroxy-8-D-ribityl-7-pteridinone [Plaut 1971]; 5,6,7,8-Tetrahydro-9-(1'-D-ribityl)isoalloxazine [Plaut 1971]; 6,7-dihydroxy-8-ribityllumazine [Plaut 1971]; 6,7-dimethyl-8-(1'-D-xylityl)lumazine [Plaut 1971]; 6-Methyl-7-hydroxy-8-ribityllumazine [Plaut 1971]; p-chloromercuribenzenesulfonate (reversible by cysteine or 2-mercaptoethanol) [Plaut 1971, Mitsuda 1971]; riboflavin (product inhibition, Saccharomyces cerevisiae) [Plaut 1971]; Avidin (moderately, no prevention by biotin) [Mitsuda 1971]; p-chloromercuribenzoate [Mitsuda 1971]
KM in Saccharomyces cerevisiae: 0.04 mM for 6,7-dimethyl-8-(1'-D-ribityl)lumazine [Plaut 1963]; 0.01 mM for 6,7-dimethyl-8-(1'-D-ribityl)lumazine (pH 7.0) [Mitsuda 1971]
Specific activity in Saccharomyces cerevisiae: 0.052 µmol/min/mg (purified enzyme) [Plaut 1963]
Molecular weight in Saccharomyces cerevisiae: 70000-80000 Da (analytical ultracentrifugation) [Plaut 1971]
pH optimum in Saccharomyces cerevisiae: 7 [Plaut 1963, Plaut 1971, Mitsuda 1971]
pH range in Saccharomyces cerevisiae: 5.8-8.4 (about 50% of activity maximum at pH 5.8 and 8.4) [Plaut 1971]
Temperature optimum in Saccharomyces cerevisiae: 37 °C (assay at) [Plaut 1963, Plaut 1971, Mitsuda 1971]
pH stability in Saccharomyces cerevisiae: 4-8 (0°C, stable for several h in presence of a suitable reducing agent) [Plaut 1971]
Thermal stability in Saccharomyces cerevisiae: 2 °C (cold lability, inclusion of 0.01 M sodium sulfite in the solution used in purification prevents inactivation) [Plaut 1963]; 80 °C (1 min, complete loss of activity) [Mitsuda 1971]
Stability in Saccharomyces cerevisiae: high ionic strength protects yeast enzyme against inactivation [Mitsuda 1971]; reducing agents, e.g. cysteine, ascorbate or Na2SO4 stabilize yeast and spinach enzyme [Mitsuda 1971]
Storage in Saccharomyces cerevisiae: -20°C, completely purified enzyme, stable for several months [Plaut 1963]; frozen, partially purified in dissolved ammonium sulfate precipitation pellet, stable several weeks [Plaut 1963]; -90°C or in liquid N2, stable for several months [Plaut 1971]
Oxidation stability in Saccharomyces cerevisiae: lability in presence of O2 [Mitsuda 1971]

Protein in Schizosaccharomyces pombe: rib5 (Q9Y7P0) [Gerhardt 2002]; studied in [Fischer 2005a]; rib5 (Q9Y7P0) (alpha-chain; var. pombe, ATCC 16491) [Fischer 2003]
Reaction and mechanism in Schizosaccharomyces pombe: 2 6,7-dimethyl-8-(1-D-ribityl)lumazine = riboflavin + 4-(1-D-ribitylamino)-5-amino-2,6-dihydroxypyrimidine (reaction mechanism) [Gerhardt 2002]; 2 6,7-dimethyl-8-(1-D-ribityl)lumazine = riboflavin + 4-(1-D-ribitylamino)-5-amino-2,6-dihydroxypyrimidine (substrate binding site) [Gerhardt 2002]; 2 6,7-dimethyl-8-(1-D-ribityl)lumazine = riboflavin + 4-(1-D-ribitylamino)-5-amino-2,6-dihydroxypyrimidine (catalytic mechanism, stereochemistry) [Fischer 2005a]; 2 6,7-dimethyl-8-(1-D-ribityl)lumazine = riboflavin + 4-(1-D-ribitylamino)-5-amino-2,6-dihydroxypyrimidine (detailed catalytic mechanism, Cys48 is involved) [Fischer 2003]
Natural substrates and products in Schizosaccharomyces pombe: 6,7-dimethyl-8-ribityllumazine + 6,7-dimethyl-8-ribityllumazine -> riboflavin + 4-(1'-D-ribitylamino)-5-amino-2,6-dihydroxypyrimidine [Gerhardt 2002]; 6,7-dimethyl-8-(1-D-ribityl)lumazine -> riboflavin + 5-amino-6-ribitylamino-2,4-(1H,3H)-pyrimidinedione (final step of biosynthesis of vitamin B2, i.e. riboflavin, the universal precursor of flavocoenzymes, overview) [Fischer 2005a]; 6,7-dimethyl-8-(1-D-ribityl)lumazine <=> riboflavin + 5-amino-6-ribitylamino-2,4-(1H,3H)-pyrimidinedione (ultimate step in the biosynthesis of riboflavin, pathway overview) [Fischer 2003]
Substrates and products in Schizosaccharomyces pombe: structure-function relationship [Gerhardt 2002]; 6,7-dimethyl-8-(1-D-ribityl)lumazine -> riboflavin + 5-amino-6-ribitylamino-2,4-(1H,3H)-pyrimidinedione (dismutation, exchange of a C4 fragment, regio- and stereospecific reaction) [Fischer 2005a]; 6,7-dimethyl-8-(1-D-ribityl)lumazine <=> riboflavin + 5-amino-6-ribitylamino-2,4-(1H,3H)-pyrimidinedione (mechanistically complex dismutation) [Fischer 2003]; substrate binding structure and catalytic mechanism by NMR analysis and protein perturbation studies using fluoro-substituted reaction intermediate analogues, i.e. 2 epimers of 6,7-bis(trifluoromethyl)-8-ribityllumazine hydrate, 6-trifluoromethyl-7-oxo-8-ribityllumazine, 6-carboxyethyl-7-oxo-8-ribityllumazine, and 5-nitro-6-ribitylamino-2,4-pyrimidinedione, overview [Fischer 2003]
KM in Schizosaccharomyces pombe: 0.0057 mM for 6,7-dimethyl-8-(1-D-ribityl)lumazine (pH 7.2, 37°C, recombinant enzyme) [Fischer 2003]
Specific activity in Schizosaccharomyces pombe: 27 µmol/min/mg (purified recombinant mutant C48S) [Fischer 2003]; 158 µmol/min/mg (purified recombinant wild-type enzyme) [Fischer 2003]; 179 µmol/min/mg (purified recombinant mutant S146C) [Fischer 2003]; 183 µmol/min/mg (purified recombinant mutant S146A) [Fischer 2003]
Variants in Schizosaccharomyces pombe: C48A (site-directed mutagenesis, nearly inactive mutant) [Fischer 2003]; C48M (site-directed mutagenesis, nearly inactive mutant) [Fischer 2003]; C48S (site-directed mutagenesis, highly decreased activity compared to the wild-type enzyme) [Fischer 2003]; S146A (site-directed mutagenesis, slightly increased activity compared to the wild-type enzyme) [Fischer 2003]; S146C (site-directed mutagenesis, slightly increased activity compared to the wild-type enzyme) [Fischer 2003]
Subunits in Schizosaccharomyces pombe: structure model, biological implication [Gerhardt 2002]; trimer (folding topology, each subunit binds one substrate molecule) [Fischer 2005a]; 2 similar folding domains per subunit [Fischer 2003]; trimer (3 * 23000, sedimentation equilibrium centrifugation) [Fischer 2003]
Molecular weight in Schizosaccharomyces pombe: 23000 Da (3 * 23000, sedimentation equilibrium centrifugation) [Fischer 2003]
pH optimum in Schizosaccharomyces pombe: 7.2 (assay at) [Fischer 2003]
Temperature optimum in Schizosaccharomyces pombe: 37 °C (assay at) [Fischer 2003]
Crystal structure in Schizosaccharomyces pombe: crystallization of enzyme complexed with 6-carboxyethyl-7-oxo-8-ribityllumazine, sitting drop vapour diffusion method against equal amounts of reservoir solution containing 0.1 M bicine, pH 9.0, 65% v/v 2-mehyl-2,4-pentanediol, enzyme solution: 9 mg/ml, 20 mM TrisHCl, pH 7.0, 0.1 M KCl, 10 molar excess of solid 8, X-ray structure determination and analysis, structure model building and refinement, overview [Gerhardt 2002]
Cloning in Schizosaccharomyces pombe: DNA and amino acid sequence determination and analysis, subcloning and expression in Escherichia coli strains M15 and XL1-Blue, wild-type and mutant enzymes [Fischer 2003]
Purification in Schizosaccharomyces pombe: recombinant wild-type and mutant enzymes from Escherichia coli by ion exchange chromatography, ultrafiltration, gel filtration, and hydrophobic interaction chromatography [Fischer 2003]
Application in Schizosaccharomyces pombe: pharmacology (the enzyme is a target for development of antiinfective drugs) [Fischer 2003]

References:
[Plaut 1963] Plaut, G.W.E. Studies on the nature of the enzymic conversion of 6,7-dimethyl-8-ribityllumazine to riboflavin (1963), J. Biol. Chem., 238, 2225-2243.
[Wacker 1964] Wacker, H.; Harvey, R.A.; Winestock, C.H.; Plaut, G.W.E. 4-(1'-D-ribitylamino)-5-amino-2,6-dihydroxypyrimidine, the second product of the riboflavin synthetase reaction (1964), J. Biol. Chem., 239, 3493-3497.
[Plaut 1971] Plaut, G.W.E.; Harvey, R.A. The enzymatic synthesis of riboflavin (1971), Methods Enzymol., 18B, 515-538.
[Mitsuda 1971] Mitsuda, H.; Kawai, F.; Suzuki, Y. Assay methods, isolation procedures, and catalytic properties of riboflavin synthetase from spinach (1971), Methods Enzymol., 18B, 539-543.
[Harzer 1978] Harzer, G.; Rokos, H.; Otto, M.K.; Bacher, A.; Ghisla, S. Biosynthesis of riboflavin. 6,7-Dimethyl-8-ribityllumazine 5-phosphate is not a substrate for riboflavin synthase (1978), Biochim. Biophys. Acta, 540, 48-54.
[Ladenstein 1983] Ladenstein, R.; Ludwig, H.C.; Bacher, A. Crystallization and preliminary X-ray diffraction study of heavy riboflavin synthase from Bacillus subtilis (1983), J. Biol. Chem., 258, 11981-11983.
[Neuberger 1986] Neuberger, G.; Bacher, A. Biosynthesis of riboflavin. Enzymatic formation of 6,7-dimethyl-8-ribityllumazine by heavy riboflavin synthase from Bacillus subtilis (1986), Biochem. Biophys. Res. Commun., 139, 1111-1116.
[Ladenstein 1988] Ladenstein, R.; Schneider, M.; Huber, R.; Bartunik, H.D.; Wilson, K.; Schott, K.; Bacher, A. Heavy riboflavin synthase from Bacillus subtilis. Crystal structure analysis of the icosahedral beta 60 capsid at 3.3 A resolution (1988), J. Mol. Biol., 203, 1045-1070.
[Schott 1990] Schott, K.; Kellermann, J.; Lottspeich, F.; Bacher, A. Riboflavin synthases of Bacillus subtilis. Purification and amino acid sequence of the alpha subunit (1990), J. Biol. Chem., 265, 4204-4209.
[Bacher 1980] Bacher, A.; Baur, R.; Eggers, U.; Harders, H.D.; Otto, M.K.; Schnepple, H. Riboflavin synthases of Bacillus subtilis. Purification and properties (1980), J. Biol. Chem., 255, 632-637.
[Bacher 1986] Bacher, A. Heavy riboflavin synthase from Bacillus subtilis (1986), Methods Enzymol., 122, 192-199.
[Ludwig 1987] Ludwig, H.C.; Lottspeich, F.; Henschen, A.; Ladenstein, R.; Bacher, A. Heavy riboflavin synthase of Bacillus subtilis. Primary structure of the beta subunit (1987), J. Biol. Chem., 262, 1016-1021.
[Kis 1995] Kis, K.; Bacher, A. Substrate channeling in the lumazine synthase/riboflavin synthase complex of Bacillus subtilis (1995), J. Biol. Chem., 270, 16788-16795.
[Gerhardt 2002] Gerhardt, S.; Schott, A.K.; Kairies, N.; Cushman, M.; Illarionov, B.; Eisenreich, W.; Bacher, A.; Huber, R.; Steinbacher, S.; Fischer, M. Studies on the reaction mechanism of riboflavin synthase: X-ray crystal structure of a complex with 6-carboxyethyl-7-oxo-8-ribityllumazine (2002), Structure, 10, 1371-1381.
[Fischer 2005a] Fischer, M.; Romisch, W.; Illarionov, B.; Eisenreich, W.; Bacher, A. Structures and reaction mechanisms of riboflavin synthases of eubacterial and archaeal origin (2005), Biochem. Soc. Trans., 33, 780-784.
[Fischer 2003] Fischer, M.; Schott, A.K.; Kemter, K.; Feicht, R.; Richter, G.; Illarionov, B.; Eisenreich, W.; Gerhardt, S.; Cushman, M.; Steinbacher, S.; Huber, R.; Bacher, A. Riboflavin synthase of Schizosaccharomyces pombe. Protein dynamics revealed by 19F NMR protein perturbation experiments (2003), BMC Biochem., 4, 18.
[Talukdar 2007] Talukdar, A.; Illarionov, B.; Bacher, A.; Fischer, M.; Cushman, M. Synthesis and enzyme inhibitory activity of the s-nucleoside analogue of the ribitylaminopyrimidine substrate of lumazine synthase and product of riboflavin synthase (2007), J. Org. Chem., 72, 7167-7175.
[Zhao 2009] Zhao, Y.; Bacher, A.; Illarionov, B.; Fischer, M.; Georg, G.; Ye, Q.Z.; Fanwick, P.E.; Franzblau, S.G.; Wan, B.; Cushman, M. Discovery and development of the covalent hydrates of trifluoromethylated pyrazoles as riboflavin synthase inhibitors with antibiotic activity against Mycobacterium tuberculosis (2009), J. Org. Chem., 74, 5297-5303.
[Talukdar 2012] Talukdar, A.; Zhao, Y.; Lv, W.; Bacher, A.; Illarionov, B.; Fischer, M.; Cushman, M. O-Nucleoside, S-nucleoside, and N-nucleoside probes of lumazine synthase and riboflavin synthase (2012), J. Org. Chem., 77, 6239-6261.
[Serer 2014] Serer, M.I.; Bonomi, H.R.; Guimaraes, B.G.; Rossi, R.C.; Goldbaum, F.A.; Klinke, S. Crystallographic and kinetic study of riboflavin synthase from Brucella abortus, a chemotherapeutic target with an enhanced intrinsic flexibility (2014), Acta Crystallogr. Sect. D, 70, 1419-1434.
[Ladenstein 2013] Ladenstein, R.; Fischer, M.; Bacher, A. The lumazine synthase/riboflavin synthase complex: shapes and functions of a highly variable enzyme system (2013), FEBS J., 280, 2537-2563.
[Serer 2019] Serer, M.I.; Carrica, M.D.C.; Trappe, J.; Lopez Romero, S.; Bonomi, H.R.; Klinke, S.; Cerutti, M.L.; Goldbaum, F.A. A high-throughput screening for inhibitors of riboflavin synthase identifies novel antimicrobial compounds to treat brucellosis (2019), FEBS J., 286, 2522-2535 .